# VEZF1 (vascular endothelial zinc finger 1)

Organism: Homo sapiens
Source: OmniPath curated transcription factor targets

Targets, with the resources that list them (3):
- IL3 (interleukin 3): CollecTRI, CytReg, DoRothEA, ExTRI, TRRUST; PMID 8035792, 9865462
- CITED2 (Cbp/p300 interacting transactivator with ED-rich tail 2): CollecTRI, SIGNOR; PMID 29794136
- EDN1 (endothelin 1): CollecTRI, ExTRI, GOA, NTNU.Curated, SIGNOR; PMID 11504723, 14966113, 18201727
